rhamnose transport system ATP-binding protein
KEGG ortholog K10562
Symbol: rhaT
EC: 7.5.2.-

Pathways:
ABC transporters (map02010)

Functional classification:
KEGG Orthology (KO) > Brite Hierarchies > Protein families: signaling and cellular processes > Transporters
Transporters > ABC transporters, prokaryotic type > Saccharide, polyol, and lipid transporters > Rhamnose transporter

Cross-references:
COG: COG1129
GO: 0033297
TC: 3.A.1.2.9

References:
Richardson JS et al. A genetic locus necessary for rhamnose uptake and catabolism in Rhizobium leguminosarum bv. trifolii. J Bacteriol 186:8433-42 (2004) doi:10.1128/JB.186.24.8433-8442.2004
